SynGO synapse annotation of Lzts3
GO-CAM causal activity model. Organism: Rattus norvegicus.
Rationale: Fig.2: "Analysis of ProSAPiP1 expression and ProSAP2-ProSAPiP1 interaction" - "Subcellular fractionation aimed to purify protein components of the PSD showed a clear enrichment of the relative amount of ProSAPiP1 immunoreactivity in the PSD fraction as compared with other fractions (Fig. 2F)." Fig.3: " - "Next we determined whether the C terminus of ProSAPiP1 binds in a canonical manner to the PDZ domain of ProSAP2/Shank3 by generating a variety of mutant ProSAPiP1 constructs with point mutations in the last four amino acids, and we tested their binding affinity in a semi-quantitative yeast two-hybrid assay. Inspection of the C terminus of ProSAPiP1 suggests that it should bind to class 1 PDZ domains with the consensus sequence X(T/S)Y(V/L) (34). Accordingly and as reported previously (7), mutations at positions 0 and -2 led to a drastically reduced binding or no binding in the YTH assay. " - "Moreover, pulldown of ProSAP2/Shank3 with a GST-tagged ProSAPiP1 fusion protein from Triton X-100-extracted rat brain homogenates confirmed the results of the co-immunoprecipitation experiments (Fig. 2I)." - "Furthermore, the enrichment of ProSAPiP1 immunoreactivity in PSD fractions was supported by the localization of ProSAPiP1 immunoreactivity at the PSD of excitatory synapses employing immunoelectron microscopy of adult rat brain sections (Fig. 3D). " Fig.4: "ProSAPiP1 localization in cultured hippocampal neurons" - "In 2- and 3-week-old cultures ProSAPiP1 antigen is found in dendrites and spines, although in 4-week-old hippocampal neurons the protein is predominantly localized at synaptic spines. At that time point ProSAPiP1 co-localizes with ProSAP2/Shank3 ". Experimental description: - "Electron microscopy was performed using vibratome sections (50 μm) from rat brain ..." - All experiments were performed in rats.

Annotated activities:
1. activity of Lzts3 [PMID 16522626]
   occurs in: postsynaptic density (part of glutamatergic synapse (part of hippocampal formation)) [PMID 16522626]

Gene products: Lzts3